TCA, glyoxylate in an organism that the file does not name
Subsystem of OptFlux repository model iJK849, a genome-scale metabolic model of an organism that the file does not name. It holds 1 reaction.

1. citrate synthase
   acca + H2O + oxaloacet -> cit + CoA  (mitochondrion)